Malonyl Coenzyme A
Mus musculus, Comparative Toxicogenomics Database, MeSH D008316

Interactions in context:
- PPARA protein promotes the reaction [MLYCD protein results in decreased abundance of Malonyl Coenzyme A] (PMID 14641110)
